Pathway figure: Metabolic Features of Osteoblasts: Implications for Multiple Myeloma (MM) Bone Disease
Paper: The Metabolic Features of Osteoblasts: Implications for Multiple Myeloma (MM) Bone Disease. Oxana Lungu, et al. Int J Mol Sci. 2023 Mar;24(5):4893. PMC10003241, F3
Automatic matches of the figure's words to Homo sapiens gene names (unchecked): LRP6, LRP5, SLC38A2, ASNS, SLC7A7, GLS, RUNX2, SLC1A5, COL1A1, SLC1A3

Caption: An overview of the energetic metabolism of osteoblasts. Schematic description of the main metabolic pathways including glycolysis, fatty acid, and amino acids metabolism. Enzymes are in italic. Abbreviations: αKG: α-ketoglutarate; AMPK: AMP-activated protein kinase; Arg: arginine; Asn: asparagine; ASNS: asparagine synthetase; Asp: aspartate; ATP: adenosine triphosphate; CPT1/2: carnitine palmitoyltransferase 1/2; FZD: frizzled; GLS: glutaminase; GSH: glutathione; GLUT1/3/4: glucose transporter 1/3/4; G6P: glucose-6-phosphate; HBP: hexosamine biosynthetic pathway; HK: hexokinase; LRP5/6: low-density lipoprotein receptor–related protein 5 or 6; mTORC1/2: mammalian target of rapamycin complex 1/2; PPP: pentose phosphate pathway; ROS: reactive oxygen species; RUNX2: runt-related transcription factor; TCA: tricarboxylic acid; WNT: wingless/int1.
